Hypothetical representation of opposite downstream effects of two signaling pathways on the G1 phase of the cell cycle in a breast tumor-initiating cell
Signaling pathway switch in breast cancer. Arnaud Guille, et al. Cancer Cell Int. 2013;13:66-66. PMC3712008, F3

Hypothetical representation of opposite downstream effects of two signaling pathways on the G1 phase of the cell cycle in a breast tumor-initiating cell. During the early G1 subphase the cell integrates signals that may lead it to several fates (differentiation, apoptosis, senescence, quiescence, pause for DNA repair, progression to S phase) []. Inhibition of the JUN/MAPK pathway shortens the early G1 subphase rendering the cell independent of differentiation and apoptotic factors. In the same time, activation of the PI3K/AKT pathway induces the cell to progress to late G1 subphase beyond the restriction (R) point; the cell may then undergo symmetric (proliferation) or asymmetric (self-renewal) division. In green: proteins with repressive effect, in red: proteins with activating effect.

Possible Homo sapiens genes, matched automatically to the figure's text: FGFR1, ERBB2, IGF1R, JUN, MAP3K1, MAP2K4, PTEN, RB1, GATA3, CCND1, ZNF703, CDK6, CDK4, CDK2, CDKN1C, CDKN2C, CDKN2D
